MNXR113864: geranylgeranyl-diphosphate diphosphate-lyase [(E,E)-geranyllinalool-forming]

Reaction: diphosphate (MNXM11) + (6E,10E)-geranyllinalool (MNXM9468) = (2E,6E,10E)-geranylgeranyl diphosphate (MNXM728266) + H2O (WATER)
Mass and charge balanced.
Compounds:
- diphosphate (MNXM11; chebi:33019), HO7P2, charge -3, SMILES [H]OP(=O)([O-])OP(=O)([O-])[O-]
- (6E,10E)-geranyllinalool (MNXM9468; chebi:74299), C20H34O, charge 0, SMILES C=CC(C)(O)CC/C=C(\C)CC/C=C(\C)CCC=C(C)C
- (2E,6E,10E)-geranylgeranyl diphosphate (MNXM728266; chebi:58756), C20H33O7P2, charge -3, SMILES CC(C)=CCC/C(C)=C/CC/C(C)=C/CC/C(C)=C/COP(=O)([O-])OP(=O)([O-])[O-]
- H2O (WATER; mnx:WATER), H2O, charge 0, SMILES [H]O[H]
EC numbers: 4.2.3.144 (geranyllinalool synthase)

The same reaction in each source database:
- KEGG R10533 (geranylgeranyl-diphosphate diphosphate-lyase [(E,E)-geranyllinalool-forming]): Geranylgeranyl diphosphate + H2O <=> (E,E)-Geranyllinalool + Diphosphate
- MetaCyc RXN-10441: geranylgeranyl diphosphate + H2O => (6E,10E)-geranyllinalool + diphosphate
- Rhea 38155: (2E,6E,10E)-geranylgeranyl diphosphate + H2O = (6E,10E)-geranyllinalool + diphosphate
- ModelSEED rxn20915 ((E,E)-geranyllinalool synthase; RXN-10441.c; geranylgeranyl-diphosphate diphosphate-lyase [(E,E)-geranyllinalool-forming]): H2O + Geranylgeranyl diphosphate = PPi + H+ + (E,E)-geranyllinalool
